NOTCH1, GATA3, and c-MYC in T Cell Non-Hodgkin Lymphomas
The Role of NOTCH1, GATA3, and c-MYC in T Cell Non-Hodgkin Lymphomas. Mutaz Jamal Al-Khreisat, et al. Cancers (Basel). 2022 Jun;14(11):2799. PMC9179380, F1

Molecular events involved in regulating T cell subtypes development: (a) T cell receptor (TCR) CD4 binds with major histocompatibility complex class II (MHCII); (a.1) Th1 cells being induced in response to the activation of specific intracellular INF-ϒ and IL-12 receptor pathways, that are mediated by STAT1 and STAT4, respectively; (a.2) Th2 cells are induced in response to mainly IL-2 and IL-4 receptor ligation and activation of STAT5 and STAT6 pathways, respectively; (a.3) Th17 cells are induced in response to activation of intracellular pathways of IL-6 or IL-21, and TGF-β receptors, and their activation mediated through STAT3 pathway for IL-6 or IL-21, and SMAD2/3 pathway for TGF-β; (a.4) Th22 cells are induced in response to IL-6 and TNF-α receptor ligation and activation of STAT3 pathways that lead to induction of Th22 master transcription factor AhR (the aryl hydrocarbon receptor); (a.5) Regulatory T cells (Treg) are induced in response to the activation of intracellular pathways of IL-2 and TGF-β receptors, that are mediated by STAT5 pathway for IL-2 and SMAD2/3 pathway for TGF-β; (a.6) Th9 cells are induced in response to activation of intracellular pathways of IL-4 and TGF-β receptors, that are mediated by STAT6 pathway for IL-4 and SMAD2/3 pathway for TGF-β; (a.7) T follicular helper (Tfh) cells are induced in response to activation of intracellular pathways of IL-6, IL-12, IL-21, and Activin A receptors, that are mediated by STAT3 pathway for Interleukins receptors, and SMAD2/3 pathway for Activin A receptor; (b) T cell receptor (TCR) CD8 bind with major histocompatibility complex class I (MHCI); (b.1) Tc1 cells induced in response to activation of intracellular pathways of INF-ϒ and IL-12 receptors, that are mediated by STAT1 and STAT4, respectively. As a result of STATs pathway activation, they lead eventually to induction of master transcription factor ECOMES and T-bet that encoded by the Tbx21 gene, production of INF-ϒ, reinforces the Tc1 polarization, creating a positive feedback loop, and suppresses the alternative differentiation programs; (b.2) Tc2 cells induced in response to mainly IL-2 and IL-4 receptor ligations, and activation of STAT5 and STAT6 pathways, respectively. Appropriate STATs signalling leads to induction of master transcription factor GATA3, Tc2 polarization, antagonizes Tc1 polarization, and cytokines produced includes IL-4, IL-5, and IL-13, as well as effector molecules, such as granzymes and perforin; (b.3) Tc17 cells are induced in response to activation of intracellular pathways of IL-6 or IL-21, and TGF-β receptors, that is mediated by STAT3 pathway for IL-6 or IL-21 and SMAD2/3 pathway for TGF-β; (b.4) Tc22 cells are induced in response to activation of intracellular pathway IL-6 and TNF-α receptors, that are mediated by STAT3 pathway; (b.5) Tc9 cells are induced in response to activation of intracellular pathways of IL-4 and TGF-β receptors, that were mediated by STAT6 pathway for IL-4 and SMAD2/3 pathway for TGF-β.

Candidate Homo sapiens genes, from OCR of the figure and alias matching: AHR, GATA3, SMAD2, SMAD3, IL4R, IRF4, CD4, CD28, FOXP3, CD40, BCL6, AR, IL21R, ICOS, FOXO1, TH
